MNXR151257: reaction in the MetaNetX namespace

Reaction: D-ribopyranose = aldehydo-D-ribose
Mass and charge balanced.

The same reaction in each source database:
- MetaCyc RXN-14883: aldehydo-D-ribose <=> D-ribopyranose
